phosphatidylethanolamine
Danio rerio, Comparative Toxicogenomics Database, MeSH C483858

Effects on cell and tissue processes:
- [Silver Nitrate affects phosphatidylethanolamine metabolic process] which results in increased abundance of phosphatidylethanolamine, in Embryo, Nonmammalian (PMID 36935584)
- [Triclosan affects phosphatidylethanolamine metabolic process] which results in increased abundance of phosphatidylethanolamine, in Embryo, Nonmammalian (PMID 36935584)
